Two strategies for photoactivation of cell signaling pathways
Genetically Encoded Photoactuators and Photosensors for Characterization and Manipulation of Pluripotent Stem Cells. Jordan E. Pomeroy, et al. Theranostics. 2017;7(14):3539-3558. PMC5596442, F2

Two strategies for photoactivation of cell signaling pathways. A) A Dronpa dimer photoswitch which uncages the MEK1 activity domain on cyan light (500 nm) and photocages MEK1 on violet light (400 nM). B) Utilization of the CRY2-CIBN blue light (488 nm) stimulated photoactuator pair to recruit iSH2 fused CRY2 to membrane anchored CIBN to activate the PI3K pathway.

Candidate Homo sapiens genes, from OCR of the figure and alias matching: CRY2, SAMD9L, PI3
